Data on one enzyme class from the literature (BRENDA) (part 5 of 12)
Variants in Homo sapiens: K346A (intracellular activity is reduced but zinc-responsive secreted activity is unchanged) [Takahashi 2005]; K419A (intracellular activity and zinc-responsive secreted activity are both reduced) [Takahashi 2005]; K433A (intracellular activity and zinc-responsive secreted activity are both reduced) [Takahashi 2005]; K576A (intracellular activity and zinc-responsive secreted activity are both reduced) [Takahashi 2005]; K93A (mutant enzyme has reduced intracellular activity, but enhanced zinc-responsive secreted activity) [Takahashi 2005]; downregulation of N-SMase2 by siRNA leads to inhibition of TNFalpha-induced activation of endothelial nitric oxide synthase in the sphingomyelin and ceramide metabolism, overview [De Palma 2006]; MCF-7 cells overexpressing nSMase2 exhibit clearly lower sphingomyelin and higher ceramide levels, especially of very long chain ceramides, which correlates with a decrease in the level of C24:0- and C24:1-SM species, than corresponding vector-transfected cells, RNAi inhibitors of nSMase2 inhibit the cytotoxic effects of amyloid-beta peptides [Clarke 2006a]; site-directed mutagenesis indicates that two histidine residues, His136 and His272, are essential for catalysis, overexpression of catalytically inactive nSMase1 has no effect on CD95-induced ceramide production [Clarke 2006a]; G577A (naturally occuring mutation, the mutant has severely defective enzymatic function) [Lee 2007]; DELTAR608 is a naturally occuring deletion mutation, construction of five serial carboxyl-terminal deletion mutants N620, N590, N570, N510, and N490, none of which, except the smallest deletion mutant N620 that preserves all post-translational modifications, are found capable of secretion to the medium, only the N620 deletion mutant conserves functional integrity with 100% wild type activity, all other mutants completely loose the ability to catalyze sphingomyelin hydrolysis, mutant DELTAR608 transfected CHO cells and fibroblasts from a compound heterozygous Niemann-Pick disease type B patient, DELTAR608 and R441X, have defective translocation to the plasma membrane, deletion mutants DELTAR608 and N590 are trapped in the endoplasmic reticulum quality control checkpoint in contrast to the wild-type lysosomal localization, steady-state levels of ubiquitination are minimal for the wild-type ASM, a significant amount of Lys63-linked polyubiquitinated DELTAR608 and N590 can be purified by S5a-affinity chromatography, indicating an important misfolding in the carboxyl-terminal mutants [Lee 2007]
Variants in Homo sapiens: R496L (naturally occuring mutation, the mutant has severely defective enzymatic function) [Lee 2007]; Y537H (naturally occuring mutation, the mutant has severely defective enzymatic function) [Lee 2007]; G508R (naturally occuring polymorphisms in the SMPD1 gene, the G1522A and a hexanucleotide repeat sequence within the signal peptide region, are investigated in 118 unrelated individuals of French Canadian descent with low plasma levels of HDL-cholesterol, allele frequency, the two common coding variants at the SMPD1 gene locus are not associated with low HDL-cholesterol levels in the French Canadian population, overview) [Dastani 2007]; naturally occuring mutant enzyme forms in the liver are full-length enzymes which contain an additional 73 amino acid sequence at the N-terminus that reduces the enzyme activity, overview [Cheng 2007a]; siRNA knockdown of both nSMase2 and aSMase, silencing nSMase2 prevents H2O2-induced apoptosis, but has no effect on ONOO--induced apoptosis, while silencing of aSMase markedly impairs ONOO--induced apoptosis, but does not affect H2O2-induced apoptosis [Castillo 2007a]; aSMase silencing by siRNA in human airway epithelial cells leads to increased caspase-3 cleavage [Castillo 2007b]; C1A (site-directed mutagenesis, the altered residue shows altered palmitoylationin the mutant) [Tani 2007]; C2A (site-directed mutagenesis, the altered residue shows altered palmitoylationin the mutant) [Tani 2007]; C3A (site-directed mutagenesis, the altered residue shows altered palmitoylationin the mutant) [Tani 2007]; C3A/C392A (site-directed mutagenesis, the altered residues show altered palmitoylationin the mutant) [Tani 2007]; C3A/C395A (site-directed mutagenesis, the altered residues show altered palmitoylationin the mutant) [Tani 2007]; C3A/C395A/C396A (site-directed mutagenesis, the altered residues show altered palmitoylationin the mutant) [Tani 2007]; C3A/C396A C3A/C400A (site-directed mutagenesis, the altered residues show altered palmitoylationin the mutant) [Tani 2007]; C3A/C5A (site-directed mutagenesis, the altered residues show altered palmitoylationin the mutant) [Tani 2007]; C4A (site-directed mutagenesis, the altered residue shows altered palmitoylationin the mutant) [Tani 2007]; C5A (site-directed mutagenesis, the altered residue shows altered palmitoylationin the mutant) [Tani 2007]; C5A/C53A (site-directed mutagenesis, the altered residues show altered palmitoylationin the mutant) [Tani 2007]; C5A/C53A/C54A (site-directed mutagenesis, the altered residues show altered palmitoylationin the mutant) [Tani 2007]
Variants in Homo sapiens: C5A/C53A/C59A (site-directed mutagenesis, the altered residues show altered palmitoylationin the mutant) [Tani 2007]; C5A/C54A (site-directed mutagenesis, the altered residues show altered palmitoylationin the mutant) [Tani 2007]; C5A/C54A/C59A (site-directed mutagenesis, the altered residues show altered palmitoylationin the mutant) [Tani 2007]; C5A/C59A (site-directed mutagenesis, the altered residues show altered palmitoylationin the mutant) [Tani 2007]; silencing of ASMase by siRNA [Zeidan 2007]; S508A (site-directed mutagenesis of ASMase, the mutation blocks the ceramide formation after phorbol 12-myristate 13-acetate treatment, the mutant acts dominantly negative) [Zeidan 2007]; microinjection of the human acidic sphingomyelinase in Xenopus laevis oocytes results in increased ceramide levels and triggered germinal vesicle breakdown and oxidant-dependent apoptosis, overview [Coll 2007]; C617Y (the mutation is associated with leukemia) [Kim 2008]; D194N (the mutation is associated with leukemia) [Kim 2008]; D358G (the mutation is associated with leukaemia and causes protein instability) [Kim 2008]; D51N (the mutation is associated with leukemia) [Kim 2008]; E499G (the mutation is associated with leukemia) [Kim 2008]; G195E (the mutation is associated with leukemia) [Kim 2008]; G248S (the mutation is associated with leukemia) [Kim 2008]; R246C (the mutation is associated with leukemia) [Kim 2008]; R336C (the mutation is associated with leukemia) [Kim 2008]; V131L (the mutation is associated with leukemia) [Kim 2008]; V507I (the mutation is associated with leukemia) [Kim 2008]; Y43H (the mutation is associated with leukemia) [Kim 2008]; Y95F (the mutation is associated with leukemia) [Kim 2008]; knockdown of the nezyme by siRNA, The TNF receptor 1 is migrated into the lipid raft in diethyl malate-treated cells or ASMase-overexpressing cells [Kumagai 2012]; F572L naturally occuring mutation, reconstructed by site-directed mutagenesis, involved in acid sphingomyelinase deficiency and subsequently in Niemann-Pick disease, marked deficiency of enzyme activity consistent with the disease phenotype in cells homoallelic for the mutation [Toth 2012]; G247D naturally occuring mutation, reconstructed by site-directed mutagenesis, involved in acid sphingomyelinase deficiency and subsequently in Niemann-Pick disease, marked deficiency of enzyme activity consistent with the disease phenotype in cells homoallelic for the mutation [Toth 2012]; S248R naturally occuring mutation, reconstructed by site-directed mutagenesis, involved in acid sphingomyelinase deficiency and subsequently in Niemann-Pick disease, marked deficiency of enzyme activity consistent with the disease phenotype in cells homoallelic for the mutation [Toth 2012]
Variants in Homo sapiens: W391G naturally occuring mutation, reconstructed by site-directed mutagenesis, involved in acid sphingomyelinase deficiency and subsequently in Niemann-Pick disease, marked deficiency of enzyme activity consistent with the disease phenotype in cells homoallelic for the mutation [Toth 2012]; Y109L (the mutation mutant decreases the hydrolysis rate of sphingomyelin and 4-nitrophenylphosphorylcholine 5-10fold compared to the wild type enzyme) [Gorelik 2017]; Y166L (the mutation mutant decreases the hydrolysis rate of sphingomyelin and 4-nitrophenylphosphorylcholine 5-10fold compared to the wild type enzyme) [Gorelik 2017]; D278A (inactive) [Xiong 2016]; H319Y (inactive) [Xiong 2016]; H425R (inactive) [Xiong 2016]
Subunits in Homo sapiens: dimer (2 * 62000 SDS-PAGE) [Zou 1989]; x * 70000, 2 or 4 subunits, SDS-PAGE [Quintern 1987]; dimer (1 * 70000 + 1 * 57000, SDS-PAGE + western blotting analysis) [Rousson 1987]; dimer (1 * 70500 + 1 * 39800, SDS-PAGE) [Sakuragawa 1982]; trimer (1 * 89100 + 1 * 47500 + 1 * 30700, SDS-PAGE) [Jones 1981]; dimer (1 * 36800 + 1 * 28300, SDS-PAGE) [Pentchev 1977]; dimer (1 * 95000 + 1 * 45000, gel filtration) [Okazaki 1994]; x * 75000 with SDS-PAGE and western blotting analysis, x * 60000 than deglycosylated [Lansmann 1996]; monomer (1 * 95000, SDS-PAGE) [Duan 1997]; dimer (1 * 90000 + 1 * 45000) [Chatterjee 1999]; dimer (1 * 75000 + 1 * 60000) [He 1999]; x * 45000, SDS-PAGE [Tepper 2001]; monomer (1 * 72000) [Lansmann 2003]; x * 42000, SDS-PAGE [Tomiuk 2000]; x * 47600, deduced from nucleotide sequence [Tomiuk 2000]; x * 60000, SDS-PAGE [Duan 2003]; x * 71000, deduced from nucleotide sequence [Hofmann 2000]; x * 47600, nSMase1, SDS-PAGE [Clarke 2006a]; x * 70000 [Lee 2007]; structural-functional properties of its carboxyl-terminus, amino acids 462-629, overview, ASM consists of a signal peptide, amino acids 1-46, in the N-terminal region, a small transmembrane domain, amino acids 25-47, a saposin B region, amino acids 87-165, that serves as an activator of various lysosomal lipid-degrading enzymes, a proline-rich region, amino acids 179-197, followed by the metallophosphoesterase catalytic domain, amino acids 199-461 [Lee 2007]; x * 71000, N-SMase2, SDS-PAGE, x * 70000, mature A-SMase, SDS-PAGE, x * 75000, pre-pro-form of A-SMase, SDS-PAGE [Perrotta 2010]; x * 45000, about, sequence calculation [Rhein 2012]; x * 56000, about, sequence calculation [Rhein 2012]; x * 67000, about, sequence calculation [Rhein 2012]; monomer (1 * 59400, SDS-PAGE) [Lim 2016]
Molecular weight in Homo sapiens: 62000 Da (2 * 62000 SDS-PAGE) [Zou 1989]; 123000 Da (gel filtration) [Zou 1989]; 70000 Da (x * 70000, 2 or 4 subunits, SDS-PAGE) [Quintern 1987]; 200000 Da [Quintern 1987]; 57000 Da (1 * 70000 + 1 * 57000, SDS-PAGE + western blotting analysis) [Rousson 1987]; 70000 Da (1 * 70000 + 1 * 57000, SDS-PAGE + western blotting analysis) [Rousson 1987]; 68000 Da (gel filtration or gel electrophoresis) [Weitz 1983]; 39800 Da (1 * 70500 + 1 * 39800, SDS-PAGE) [Sakuragawa 1982]; 70500 Da (1 * 70500 + 1 * 39800, SDS-PAGE) [Sakuragawa 1982]; 200000 Da (gel filtration) [Sakuragawa 1982]; 30700 Da (1 * 89100 + 1 * 47500 + 1 * 30700, SDS-PAGE) [Jones 1981]; 47500 Da (1 * 89100 + 1 * 47500 + 1 * 30700, SDS-PAGE) [Jones 1981]; 89100 Da (1 * 89100 + 1 * 47500 + 1 * 30700, SDS-PAGE) [Jones 1981]; 28300 Da (1 * 36800 + 1 * 28300, SDS-PAGE) [Pentchev 1977]; 36800 Da (1 * 36800 + 1 * 28300, SDS-PAGE) [Pentchev 1977]; 290000 Da (gel filtration) [Pentchev 1977]; 60000 Da (gel filtration, enzyme B) [Yamaguchi 1977]; 150000 Da (enzyme A, gel filtration) [Yamaguchi 1977]; 45000 Da (1 * 95000 + 1 * 45000, gel filtration) [Okazaki 1994]; 95000 Da (1 * 95000 + 1 * 45000, gel filtration) [Okazaki 1994]; 60000 Da (x * 75000 with SDS-PAGE and western blotting analysis, x * 60000 than deglycosylated) [Lansmann 1996]; 75000 Da (x * 75000 with SDS-PAGE and western blotting analysis, x * 60000 than deglycosylated) [Lansmann 1996]; 95000 Da (1 * 95000, SDS-PAGE) [Duan 1997]; 45000 Da (1 * 90000 + 1 * 45000) [Chatterjee 1999]; 90000 Da (1 * 90000 + 1 * 45000) [Chatterjee 1999]; 72000 Da (infection of insect Sf21cells with recombinant baculovirus) [Bartelsen 1998]; 60000 Da (1 * 75000 + 1 * 60000) [He 1999]; 75000 Da (1 * 75000 + 1 * 60000) [He 1999]; 45000 Da (x * 45000, SDS-PAGE) [Tepper 2001]; 72000 Da (1 * 72000) [Lansmann 2003]; 42000 Da (x * 42000, SDS-PAGE) [Tomiuk 2000]; 47600 Da (x * 47600, deduced from nucleotide sequence) [Tomiuk 2000]; 60000 Da (x * 60000, SDS-PAGE) [Duan 2003]; 72000 Da (native PAGE, recombinant haSMase) [Lansmann 2000]; 75000 Da (native PAGE, placental haSMase) [Lansmann 2000]; 71000 Da (x * 71000, deduced from nucleotide sequence) [Hofmann 2000]; 47600 Da (x * 47600, nSMase1, SDS-PAGE) [Clarke 2006a]; 70000 Da (x * 70000) [Lee 2007]; 60000 Da (SDS-PAGE) [Andersson 2008]; 72000 Da (estimated molecular weight, SDS-PAGE) [Smith 2008a]; 70000 Da (x * 71000, N-SMase2, SDS-PAGE, x * 70000, mature A-SMase, SDS-PAGE, x * 75000, pre-pro-form of A-SMase, SDS-PAGE) [Perrotta 2010]
Molecular weight in Homo sapiens: 71000 Da (x * 71000, N-SMase2, SDS-PAGE, x * 70000, mature A-SMase, SDS-PAGE, x * 75000, pre-pro-form of A-SMase, SDS-PAGE) [Perrotta 2010]; 75000 Da (x * 71000, N-SMase2, SDS-PAGE, x * 70000, mature A-SMase, SDS-PAGE, x * 75000, pre-pro-form of A-SMase, SDS-PAGE) [Perrotta 2010]; 45000 Da (x * 45000, about, sequence calculation) [Rhein 2012]; 56000 Da (x * 56000, about, sequence calculation) [Rhein 2012]; 67000 Da (x * 67000, about, sequence calculation) [Rhein 2012]
pH optimum in Homo sapiens: 5.5 [Spence 1989, Zou 1989]; 4-5 [Vanha-Perttula 1988]; 5 [Rousson 1987, Sakuragawa 1982, Pentchev 1977]; 4.4 [Weitz 1983]; 4.6 [Jones 1981]; 4.8-5 (bis-4-methylumbelliferyl phosphate and bis-p-nitrophenyl phosphate) [Jones 1981]; 5.2 (in sodium acetate buffer) [Yamanaka 1981]; 5-5.5 (hexadecanoyl-p-nitrophenyl phosphorylcholine) [Pentchev 1977]; 5 (enzyme A and B) [Yamaguchi 1977]; 7.5 [Okazaki 1994, Hofmann 2000]; 4.6-4.7 [Lansmann 1996]; 9 [Duan 1997, Duan 2007b, Andersson 2008]; 7.4 [Chatterjee 1999]; 4.5-5 [Bartelsen 1998]; 4.5 [He 1999]; 9 (recombinant alk-SMase) [Duan 2003]; 7.5 (alk-SMase activity with platelet-inactivating factor) [Wu 2006]; 9 (alk-SMase activity on sphingomyelin) [Wu 2006]; 7 [Krut 2006]; 5 (assay at) [Grammatikos 2007, Coll 2007, Muehle 2013]; 7.4 (assay at) [Martin 2007, Tani 2007, Bock 2007]; 7.4 (N-SMase) [Clarke 2006a]; 7.4 (nSMase2) [Clarke 2006b]; 4.5 (acidic SMase) [Castillo 2007a]; 7.4 (neutral SMase) [Castillo 2007a]; 4.5 (acidic SMase assay at) [Castillo 2007b]; 7.5 (assay at) [Kornhuber 2008]; 9 (alkaline sphingomyelinase assay at) [Duan 2006b]; 5 (acid SMase assay at) [Cheng 2007b]; 7 (neutral SMase assay at) [Cheng 2007b]; 9 (alkaline SMase assay at) [Cheng 2007b]; 5.5 (assay at) [Kumagai 2012]; 5.5-7.5 (assay at) [Traini 2014]; acidic pH optimum [Miller 2012]
pH range in Homo sapiens: 5-8 [Zou 1989, Vanha-Perttula 1988]; 3.5-6.5 (natural substrate) [Pentchev 1977]; 3.5-6.5 [Bartelsen 1998]; neutral pH required for activity [Tepper 2001]; 4.5-9 (approx. 5% of maximal activity at pH 4.5, approx. 15% of maximal activity at pH 9.0) [Hofmann 2000]; 5-10 [Wu 2006]; 6-10.5 [Duan 2007b]; 7-10 (the activity of Alk-SMase expressed from the yeast has a similar pH dependency, being low at acid pH, increasing after 7 and optimal at 9.0) [Andersson 2008]
Temperature optimum in Homo sapiens: 37 °C [Spence 1989, He 1999, Samet 1999, Muehle 2013]; 40 °C [Yamaguchi 1977]; 37 °C (assay at) [Wu 2006, Grammatikos 2007, Martin 2007, Castillo 2007a, Castillo 2007b, Tani 2007, Coll 2007, Kornhuber 2008, Duan 2006b, Cheng 2007b, Kumagai 2012, Traini 2014]; 37 assay at [Toth 2012]
Temperature range in Homo sapiens: 60 °C (up to) [Yamaguchi 1977]
pH stability in Homo sapiens: 7.2 (highest stability) [Quintern 1987]
Thermal stability in Homo sapiens: 50 °C (50% suppression) [Vanha-Perttula 1988]; 56 °C (90 min, 50% activity, influence of detergens) [Rousson 1987]; 56 °C (30 min, 40% activity) [Weitz 1983]; 22 °C (storage of very small volume cerebrospinal fluid aliquots, below 0.02 ml, at room temperature or above lead to the rapid loss of enzyme activity) [Muehle 2013]; 40 °C (enzyme in cerebrospinal fluid, 2 h, stable under acidic conditions) [Muehle 2013]
Stability in Homo sapiens: stable with n-octyl-beta-D-glucopyranoside [Zou 1989]; detergents, e.g. Nonidet P-40, stabilization [Quintern 1987]; albumin stabilizes [Pentchev 1977]; glycerol, stabilization [Pentchev 1977]; reducing agents such as dithiothreitol stablize nSMase2 during preparation [Hofmann 2000]; the wild-type SMPD1 protein has a half-life of over 12 h. The half-life for the F572L protein is shorter, between 4 h and 8 h. The G247D mutation dramatically alters the stability of the mutant protein with a half-life of 2 h or less [Toth 2012]
Storage in Homo sapiens: -20°C, up to 1 year [Spence 1989]; -80°C, 50 mM n-octyl-beta-D-glucopyranoside, more than 4 months [Zou 1989]; 4°C, 50% loss of activity after 3-5 months [Quintern 1987]; 4°C, stable for several weeks [Weitz 1983]; 4°C, 0.5% Triton X-100, more than 4 months [Jones 1981]; 4°C, stable for at least 3 months [Callahan 1978]; -20°C, 25 mM citrate buffer, pH 5.9, 2 mg/ml cutsum, 50% glycerol, 5 mM EDTA, 1 mM dithiothreitol, more than 3 months [Pentchev 1977]; 10 mM Tris-HCl, pH 7.2, 0. 1% Triton X-100, 10 mM 2-mercaptoethanol, protein 0.1 mg/ml, more than 2 months [Yamaguchi 1977]; 22°C, storage of very small volume cerebrospinal fluid aliquots, below 0.02 ml, at room temperature or above lead to the rapid loss of enzyme activity [Muehle 2013]; the enzyme keeps over 80% activity after 8 rounds of freezing and thawing [Muehle 2013]
Crystal structure in Homo sapiens: catalytic domain in complex with CMP, sitting drop vapor diffusion method, using 2.08 M disodium malonate pH 5, 0.23 M sodium thiocyanate [Lim 2016]; in complex with phosphocholine, hanging drop vapor diffusion method, using 20% (w/v) PEG 3350 as precipitant [Gorelik 2017]; vapor diffusion method, using 0.2 M sodium acetate, 20% (w/v) polyethylene glycol 8000, 0.1 M sodium cacodylate, pH 6.0 [Xiong 2016]
Cloning in Homo sapiens: expression in Escherichia coli [Chatterjee 1999]; expression in insect, Spodoptera frugiperda 21cells [Bartelsen 1998]; overexpressed in chinese hamster ovary cells [He 1999]; expression in COS7 and Jurkat T cells [Tepper 2001]; expression in SF21 cells [Lansmann 2003]; expression of nSMase1 in HEK293 kidney cells [Miura 2004]; expression of nSMase2 in HEK293 kidney cells [Miura 2004]; expression in Escherichia coli and HEK293 kidney cells [Tomiuk 2000]; expression in CHO cells [Qiu 2003]; expression in COS7 cells [Duan 2003]; expression in MCF7 breast cancer cells [Marchesini 2004]; expression in Sf9 insect cells [Lansmann 2000]; cloning of cDNA [Hofmann 2000]; expression in COS-7 cells [Wu 2005, Wu 2006]; alk-SMase, expression of wild-type and mutant alk-Smase in COS-7 cells [Wu 2006]; enzyme expressed from cDNA from HT-29 cells in COS-7 cells shows little alk-SMase activity, enzyme expressed from cDNA from Caco-2 cells in COS-7 cells is as active as wild-type enzyme [Wu 2004]; overexpression in Saccharomyces cerevisiae strain JK9-3dDELTAIsc1p, lacking endogenous SMase activity [Krut 2006]; transfection of murine and human glioma cell lines Gl-261 and U-373 with acid sphingomyelinase results in a marked sensitization of glioma cells to gemcitabine and doxorubicin, respectively [Grammatikos 2007]; ectopic overexpression of nSMase-1 gene in HEK293 cells [Martin 2007]; nSMase1, DNA and amino acid sequence determination and analysis [Clarke 2006a]; nSMase2, DNA and amino acid sequence determination and analysis, overexpression of nSMase2 in DELTAISC1 yeast cells and in MCF-7 cells [Clarke 2006a]; transient transfection of the His/V5-tagged wild-type and mutant recombinant ASM in CHO cells [Lee 2007]; isozyme nSMase1 [Clarke 2006b]; SMPD1 gene, genotyping [Dastani 2007]; alkaline sphingomyelinase, cloning and DNA and amino acid sequence determination and analysis from Hep-G2 cancer cells, transient expression of mutant alkaline sphingomyelinase forms in COS-7 cells [Cheng 2007a]; overexpression of V5-tagged wild-type and mutant nSMases and of GFP-tagged mutant C3A/C5A in MCF-7 cells [Tani 2007]; gene SMPD1, transient overexpression of wild-type ASMase and mutant S508A in MCF-7 cells [Zeidan 2007]; expression of V5-tagged nSMase2 in A-549 cells [Clarke 2007]; expressed in Mus musculus osteosarcoma cells (F4328) [Kim 2008]; expressed in Pichia pastoris strain GS115 [Andersson 2008]; expressed in CHO cells and in Mus musculus [Smith 2008a]

Enzyme: EC 3.1.4.12: sphingomyelin phosphodiesterase.

References:
[Spence 1989] Spence, M.W.; Byers, D.M.; Palmer, F.B.St.C.; Cook, H.W. A new Zn2+-stimulated sphingomyelinase in fetal bovine serum (1989), J. Biol. Chem., 264, 5358-5363.
[Zou 1989] Zou, L.; Kojima, N.; Kito, M.; Yagi, K. Purification to homogeneity of human placental acid sphingomyelinase (1989), Biotechnol. Appl. Biochem., 11, 217-225.
[Vanha-Perttula 1988] Vanha-Perttula, T. Sphingomyelinases in human, bovine and porcine seminal plasma (1988), FEBS Lett., 233, 263-267.
[Quintern 1987] Quintern, L.E.; Weitz, G.; Nehrkorn, H.; Tager, J.M.; Schram, A.W.; Sandhoff, K. Acid sphingomyelinase from human urine: purification and characterization (1987), Biochim. Biophys. Acta, 922, 323-336.
[Rousson 1987] Rousson, R.; Bonnet, J.; Louisot, P.; Vanier, M.T. Presence of immunoreactive material in Niemann-Pick type A placenta using anti-sphingomyelinase rabbit gammaglobulins (1987), Biochim. Biophys. Acta, 924, 502-508.
[Weitz 1983] Weitz, G.; Lindl, T.; Hinrichs, U.; Sandhoff, K. Release of sphingomyelin phosphodiesterase (acid sphingomyelinase) by ammonium chloride from CL 1D mouse L-cells and human fibroblasts. Partial purification and characterization of the exported enzymes (1983), Hoppe-Seyler's Z. Physiol. Chem., 364, 863-871.
[Sakuragawa 1982] Sakuragawa, N. Acid sphingomyelinase of human placenta: purification, properties, and 125iodine labeling (1982), J. Biochem., 92, 637-646.
[Jones 1981] Jones, C.S.; Shankaran, P.; Callahan, J.W. Purification of sphingomyelinase to apparent homogeneity by using hydrophobic chromatography (1981), Biochem. J., 195, 373-382.
[Yamanaka 1981] Yamanaka, T.; Hanada, E.; Suzuki, K. Acid sphingomyelinase of human brain. Improved purification procedures and characterization (1981), J. Biol. Chem., 256, 3884-3889.
[Callahan 1978] Callahan, J.W.; Shankaran, P.; Khalil, M.; Gerrie, J. Sphingomyelinases in human tissues. IV. Purification of sphingomyelinase from human placenta and effect of Triton X-100 (1978), Can. J. Biochem., 56, 885-891.
[Pentchev 1977] Pentchev, P.G.; Brady, R.O.; Gal, A.E.; Hibbert, S.R. The isolation and characterization of sphingomyelinase from human placental tissue (1977), Biochim. Biophys. Acta, 488, 312-321.
[Yamaguchi 1977] Yamaguchi, S.; Suzuki, K. Purification and characterization of sphingomyelinase from human brain (1977), J. Biol. Chem., 252, 3805-3813.
[Okazaki 1994] Okazaki, T.; Bielawska, A.; Domae, N.; Bell, R.M.; Hannun, Y.A. Characteristics and partial purification of a novel cytosolic, magnesium-independent, neutral sphingomyelinase activated in the early signal transduction of 1alpha,25-dihydroxyvitamin D3-induced HL-60 cell differentiation (1994), J. Biol. Chem., 269, 4070-4077.
[Lansmann 1996] Lansmann, S.; Ferlinz, K.; Hurwitz, R.; Bartelsen, O.; Glombitza, G.; Sandhoff, K. Purification of acid sphingomyelinase from human placenta: Characterization and N-terminal sequence (1996), FEBS Lett., 399, 227-231.
[Duan 1997] Duan, R.D.; Nilsson, A. Purification of a newly identified alkaline sphingomyelinase in human bile and effects of bile salts and phosphatidylcholine on enzyme activity (1997), Hepatology, 26, 823-830.
[Chatterjee 1999] Chatterjee, S.; Han, H.; Rollins, S.; Cleveland, T. Molecular cloning, characterization, and expression of a novel human neutral sphingomyelinase (1999), J. Biol. Chem., 274, 37407-37412.
[Bartelsen 1998] Bartelsen, O.; Lansmann, S.; Nettersheim, M.; Le mM, T.; Ferlinz, K.; Sandhoff, K. Expression of recombinant human acid sphingomyelinase in insect Sf21 cells: purification, processing and enzymatic characterization (1998), J. Biotechnol., 63, 29-40.
[He 1999] He, X.; Miranda, S.R.P.; Xiong, X.; Dagan, A.; Gatt, S.; Schuchman, E.H. Characterization of human acid sphingomyelinase purified from the media of overexpressing chinese hamster ovary cells (1999), Biochim. Biophys. Acta, 1432, 251-264.
[Samet 1999] Samet, D.; Barenholz, Y. Characterization of acidic and neutral sphingomyelinase activities in crude extracts of HL-60 cells (1999), Chem. Phys. Lipids, 102, 65-77.
[Tepper 2001] Tepper, A.D.; Ruurs, P.; Borst, J.; van Blitterswijk, W.J. Effect of overexpression of a neutral sphingomyelinase on CD95-induced ceramide production and apoptosis (2001), Biochem. Biophys. Res. Commun., 280, 634-639.
[Lansmann 2003] Lansmann, S.; Schuette, C.G.; Bartelsen, O.; Hoernschemeyer, J.; Linke, T.; Weisgerber, J.; Sandhoff, K. Human acid sphingomyelinase: Assignment of the disulfide bond pattern (2003), Eur. J. Biochem., 270, 1076-1088.
[Miura 2004] Miura, Y.; Gotoh, E.; Nara, F.; Nishijima, M.; Hanada, K. Hydrolysis of sphingosylphosphocholine by neutral sphingomyelinases (2004), FEBS Lett., 557, 288-292.
[Tomiuk 2000] Tomiuk, S.; Zumbansen, M.; Stoffel, W. Characterization and subcellular localization of murine and human magnesium-dependent neutral sphingomyelinase (2000), J. Biol. Chem., 275, 5710-5717.
[Qiu 2003] Qiu, H.; Edmunds, T.; Baker-Malcolm, J.; Karey, K.P.; Estes, S.; Schwarz, C.; Hughes, H.; Van Patten, S.M. Activation of human acid sphingomyelinase through modification or deletion of C-terminal cysteine (2003), J. Biol. Chem., 278, 32744-32752.
[Duan 2003] Duan, R.D.; Bergman, T.; Xu, N.; Wu, J.; Cheng, Y.; Duan, J.; Nelander, S.; Palmberg, C.; Nilsson, A. Identification of human intestinal alkaline sphingomyelinase as a novel ecto-enzyme related to the nucleotide phosphodiesterase family (2003), J. Biol. Chem., 278, 38528-38536.
[Marchesini 2004] Marchesini, N.; Osta, W.; Bielawski, J.; Luberto, C.; Obeid, L.M.; Hannun, Y.A. Role for mammalian neutral sphingomyelinase 2 in confluence-induced growth arrest of MCF7 cells (2004), J. Biol. Chem., 279, 25101-25111.
[Lansmann 2000] Lansmann, S.; Bartelsen, O.; Sandhoff, K. Purification and characterization of recombinant human acid sphingomyelinase expressed in insect Sf21 cells (2000), Methods Enzymol., 311, 149-156.
[Hofmann 2000] Hofmann, K.; Tomiuk, S.; Wolff, G.; Stoffel, W. Cloning and characterization of the mammalian brain-specific, Mg2+-dependent neutral sphingomyelinase (2000), Proc. Natl. Acad. Sci. USA, 97, 5895-5900.
[Wu 2005] Wu, J.; Hansen, G.H.; Nilsson, A.; Duan, R.D. Functional studies of human intestinal alkaline sphingomyelinase by deglycosylation and mutagenesis (2005), Biochem. J., 386, 153-160.
[Wu 2006] Wu, J.; Nilsson, A.; Jonsson, B.A.; Stenstad, H.; Agace, W.; Cheng, Y.; Duan, R.D. Intestinal alkaline sphingomyelinase hydrolyses and inactivates platelet-activating factor by a phospholipase C activity (2006), Biochem. J., 394, 299-308.
[Wu 2004] Wu, J.; Cheng, Y.; Nilsson, A.; Duan, R.D. Identification of one exon deletion of intestinal alkaline sphingomyelinase in colon cancer HT-29 cells and a differentiation-related expression of the wild-type enzyme in Caco-2 cells (2004), Carcinogenesis, 25, 1327-1333.
[Krut 2006] Krut, O.; Wiegmann, K.; Kashkar, H.; Yazdanpanah, B.; Kronke, M. Novel tumor necrosis factor-responsive mammalian neutral sphingomyelinase-3 is a C-tail-anchored protein (2006), J. Biol. Chem., 281, 13784-13793.
[Takahashi 2005] Takahashi, I.; Takahashi, T.; Mikami, T.; Komatsu, M.; Ohura, T.; Schuchman, E.H.; Takada, G. Acid sphingomyelinase: Relation of 93Lysine residue on the ratio of intracellular to secreted enzyme activity (2005), Tohoku J. Exp. Med., 206, 333-340.
[Grammatikos 2007] Grammatikos, G.; Teichgraeber, V.; Carpinteiro, A.; Trarbach, T.; Weller, M.; Hengge, U.R.; Gulbins, E. Overexpression of acid sphingomyelinase sensitizes glioma cells to chemotherapy (2007), Antioxid. Redox Signal., 9, 1449-1456.
[Martin 2007] Martin, S.F.; Sawai, H.; Villalba, J.M.; Hannun, Y.A. Redox regulation of neutral sphingomyelinase-1 activity in HEK293 cells through a GSH-dependent mechanism (2007), Arch. Biochem. Biophys., 459, 295-300.
[De Palma 2006] De Palma, C.; Meacci, E.; Perrotta, C.; Bruni, P.; Clementi, E. Endothelial nitric oxide synthase activation by tumor necrosis factor alpha through neutral sphingomyelinase 2, sphingosine kinase 1, and sphingosine 1 phosphate receptors (2006), Arterioscler. Thromb. Vasc. Biol., 26, 99-105.
[Clarke 2006a] Clarke, C.J.; Snook, C.F.; Tani, M.; Matmati, N.; Marchesini, N.; Hannun, Y.A. The extended family of neutral sphingomyelinases (2006), Biochemistry, 45, 11247-11256.
[Lee 2007] Lee, C.Y.; Tamura, T.; Rabah, N.; Lee, D.Y.; Ruel, I.; Hafiane, A.; Iatan, I.; Nyholt, D.; Laporte, F.; Lazure, C.; Wada, I.; Krimbou, L.; Genest, J. Carboxyl-terminal disulfide bond of acid sphingomyelinase is critical for its secretion and enzymatic function (2007), Biochemistry, 46, 14969-14978.
[Clarke 2006b] Clarke, C.J.; Hannun, Y.A. Neutral sphingomyelinases and nSMase2: bridging the gaps (2006), Biochim. Biophys. Acta, 1758, 1893-1901.
[Dastani 2007] Dastani, Z.; Ruel, I.L.; Engert, J.C.; Genest, J.; Marcil, M. Sphingomyelin phosphodiesterase-1 (SMPD1) coding variants do not contribute to low levels of high-density lipoprotein cholesterol (2007), BMC Med. genet., 8, 79.
[Cheng 2007a] Cheng, Y.; Wu, J.; Hertervig, E.; Lindgren, S.; Duan, D.; Nilsson, A.; Duan, R.D. Identification of aberrant forms of alkaline sphingomyelinase (NPP7) associated with human liver tumorigenesis (2007), Br. J. Cancer, 97, 1441-1448.
[Duan 2007b] Duan, R. Sphingomyelinase and ceramidase in the intestinal tract (2007), Eur. J. Lipid Sci. Technol., 109, 987-993.
[Castillo 2007a] Castillo, S.S.; Levy, M.; Thaikoottathil, J.V.; Goldkorn, T. Reactive nitrogen and oxygen species activate different sphingomyelinases to induce apoptosis in airway epithelial cells (2007), Exp. Cell Res., 313, 2680-2686.
[Castillo 2007b] Castillo, S.S.; Levy, M.; Wang, C.; Thaikoottathil, J.V.; Khan, E.; Goldkorn, T. Nitric oxide-enhanced caspase-3 and acidic sphingomyelinase interaction: a novel mechanism by which airway epithelial cells escape ceramide-induced apoptosis (2007), Exp. Cell Res., 313, 816-823.
[Tani 2007] Tani, M.; Hannun, Y.A. Neutral sphingomyelinase 2 is palmitoylated on multiple cysteine residues. Role of palmitoylation in subcellular localization (2007), J. Biol. Chem., 282, 10047-10056.
[Zeidan 2007] Zeidan, Y.H.; Hannun, Y.A. Activation of acid sphingomyelinase by protein kinase Cdelta-mediated phosphorylation (2007), J. Biol. Chem., 282, 11549-11561.
[Clarke 2007] Clarke, C.J.; Truong, T.G.; Hannun, Y.A. Role for neutral sphingomyelinase-2 in tumor necrosis factor alpha-stimulated expression of vascular cell adhesion molecule-1 (VCAM) and intercellular adhesion molecule-1 (ICAM) in lung epithelial cells: p38 MAPK is an upstream regulator of nSMase2 (2007), J. Biol. Chem., 282, 1384-1396.
[Coll 2007] Coll, O.; Morales, A.; Fernandez-Checa, J.C.; Garcia-Ruiz, C. Neutral sphingomyelinase-induced ceramide triggers germinal vesicle breakdown and oxidant-dependent apoptosis in Xenopus laevis oocytes (2007), J. Lipid Res., 48, 1924-1935.
[Kornhuber 2008] Kornhuber, J.; Tripal, P.; Reichel, M.; Terfloth, L.; Bleich, S.; Wiltfang, J.; Gulbins, E. Identification of new functional inhibitors of acid sphingomyelinase using a structure-property-activity relation model (2008), J. Med. Chem., 51, 219-237.
[Duan 2006b] Duan, R.; Cheng, Y.; Joensson, B.A.; Ohlsson, L.; Herbst, A.; Hellstroem-Westas, L.; Nilsson, A. Human meconium contains significant amounts of alkaline sphingomyelinase, neutral ceramidase, and sphingolipid metabolites (2006), Pediatr. Res., 61, 61-66.
[Cheng 2007b] Cheng, Y.; Kozubek, A.; Ohlsson, L.; Sternby, B.; Duan, R.D. Curcumin decreases acid sphingomyelinase activity in colon cancer Caco-2 cells (2007), Planta Med., 73, 725-730.
[Bock 2007] Bock, J.; Liebisch, G.; Schweimer, J.; Schmitz, G.; Rogler, G. Exogenous sphingomyelinase causes impaired intestinal epithelial barrier function (2007), World J. Gastroenterol., 13, 5217-5225.
[Kim 2008] Kim, W.J.; Okimoto, R.A.; Purton, L.E.; Goodwin, M.; Haserlat, S.M.; Dayyani, F.; Sweetser, D.A.; McClatchey, A.I.; Bernard, O.A.; Look, A.T.; Bell, D.W.; Scadden, D.T.; Haber, D.A. Mutations in the neutral sphingomyelinase gene SMPD3 implicate the ceramide pathway in human leukemias (2008), Blood, 111, 4716-4722.
[Andersson 2008] Andersson, D.; Kotarsky, K.; Wu, J.; Agace, W.; Duan, R.D. Expression of alkaline sphingomyelinase in yeast cells and anti-inflammatory effects of the expressed enzyme in a rat colitis model (2008), Digest. Dis. Sci., 54, 1440-1448.
[Smith 2008a] Smith, E.L.; Schuchman, E.H. The unexpected role of acid sphingomyelinase in cell death and the pathophysiology of common diseases (2008), FASEB J., 22, 3419-3431.
[Perrotta 2010] Perrotta, C.; Clementi, E. Biological roles of Acid and neutral sphingomyelinases and their regulation by nitric oxide (2010), Physiology, 25, 64-71.
[Kumagai 2012] Kumagai, T.; Ishino, T.; Nakagawa, Y. Acidic sphingomyelinase induced by electrophiles promotes proinflammatory cytokine production in human bladder carcinoma ECV-304 cells (2012), Arch. Biochem. Biophys., 519, 8-16.
[Traini 2014] Traini, M.; Quinn, C.M.; Sandoval, C.; Johansson, E.; Schroder, K.; Kockx, M.; Meikle, P.J.; Jessup, W.; Kritharides, L. Sphingomyelin phosphodiesterase-like 3A (SMPDL3A) is a novel nucleotide phosphodiesterase regulated by cholesterol in human macrophages (2014), J. Biol. Chem., 289, 32895-32913.
[Miller 2012] Miller, M.E.; Adhikary, S.; Kolokoltsov, A.A.; Davey, R.A. Ebolavirus requires acid sphingomyelinase activity and plasma membrane sphingomyelin for infection (2012), J. Virol., 86, 7473-7483.
[Toth 2012] Toth, B.; Erdoes, M.; Szekely, A.; Ritli, L.; Bagossi, P.; Suemegi, J.; Marodi, L. Molecular genetic characterization of novel sphingomyelin phosphodiesterase 1 mutations causing Niemann-Pick disease (2012), JIMD Rep., 3, 125-129.
[Rhein 2012] Rhein, C.; Tripal, P.; Seebahn, A.; Konrad, A.; Kramer, M.; Nagel, C.; Kemper, J.; Bode, J.; Muehle, C.; Gulbins, E.; Reichel, M.; Becker, C.M.; Kornhuber, J. Functional implications of novel human acid sphingomyelinase splice variants (2012), PLoS ONE, 7, e35467.
[Muehle 2013] Muehle, C.; Huttner, H.B.; Walter, S.; Reichel, M.; Canneva, F.; Lewczuk, P.; Gulbins, E.; Kornhuber, J. Characterization of acid sphingomyelinase activity in human cerebrospinal fluid (2013), PLoS ONE, 8, e62912.
[Lim 2016] Lim, S.M.; Yeung, K.; Tresaugues, L.; Ling, T.H.; Nordlund, P. The structure and catalytic mechanism of human sphingomyelin phosphodiesterase like 3a--an acid sphingomyelinase homologue with a novel nucleotide hydrolase activity (2016), FEBS J., 283, 1107-1123 .
[Gorelik 2017] Gorelik, A.; Liu, F.; Illes, K.; Nagar, B. Crystal structure of the human alkaline sphingomyelinase provides insights into substrate recognition (2017), J. Biol. Chem., 292, 7087-7094 .
[Xiong 2016] Xiong, Z.J.; Huang, J.; Poda, G.; Pomes, R.; Prive, G.G. Structure of human acid sphingomyelinase reveals the role of the saposin domain in activating substrate hydrolysis (2016), J. Mol. Biol., 428, 3026-3042 .